EC 2.1.1.335: 4-amino-anhydrotetracycline N(4)-methyltransferase

Reaction catalysed:
- 4-amino-4-dedimethylamino-anhydrotetracycline + S-adenosyl-L-methionine = 4-methylamino-4-dedimethylamino-anhydrotetracycline + S-adenosyl-L-homocysteine + H(+)
- 4-methylamino-4-dedimethylamino-anhydrotetracycline + S-adenosyl-L-methionine = anhydrotetracycline + S-adenosyl-L-homocysteine + H(+)
Comments:
- The enzyme, characterized from the bacterium Streptomyces rimosus, participates in the biosynthesis of tetracycline antibiotics.
Class: Transferases (EC 2.-.-.-) > Transferring one-carbon groups (EC 2.1.-.-) > Methyltransferases (EC 2.1.1.-)
Rhea reactions: 4-amino-4-dedimethylamino-anhydrotetracycline + S-adenosyl-L-methionine = 4-methylamino-4-dedimethylamino-anhydrotetracycline + S-adenosyl-L-homocysteine + H(+) (RHEA:50764); 4-methylamino-4-dedimethylamino-anhydrotetracycline + S-adenosyl-L-methionine = anhydrotetracycline + S-adenosyl-L-homocysteine + H(+) (RHEA:50768)
Pathways recorded on its proteins:
- Antibiotic biosynthesis; oxytetracycline biosynthesis (1)

Swiss-Prot proteins (1 in 1 organisms):
- Streptomyces rimosus: oxyT (Q3S8P6)
